Reaction: NADH (MNXM10) + 3''-deamino-3''-oxonicotianamine (MNXM1631) + H(+) (MNXM1) = 2'-deoxymugineate (MNXM727132) + NAD(+) (MNXM8)
Mass and charge balanced.
Compounds:
- NADH (MNXM10; chebi:57945), C21H27N7O14P2, charge -2, SMILES NC(=O)C1=CN([C@@H]2O[C@H](COP(=O)([O-])OP(=O)([O-])OC[C@H]3O[C@@H](N4C=NC5=C4N=CN=C5N)[C@H](O)[C@@H]3O)[C@@H](O)[C@H]2O)C=CC1
- 3''-deamino-3''-oxonicotianamine (MNXM1631; chebi:58685), C12H17N2O7, charge -1, SMILES O=C([O-])C(=O)CC[NH2+][C@@H](CC[NH+]1CC[C@H]1C(=O)[O-])C(=O)[O-]
- H(+) (MNXM1; mnx:PROTON), H, charge 1, SMILES [H+]
- 2'-deoxymugineate (MNXM727132; chebi:58487), C12H19N2O7, charge -1, SMILES O=C([O-])[C@H](CC[NH+]1CC[C@H]1C(=O)[O-])[NH2+]CC[C@H](O)C(=O)[O-]
- NAD(+) (MNXM8; chebi:57540), C21H26N7O14P2, charge -1, SMILES NC(=O)C1=CC=C[N+]([C@@H]2O[C@H](COP(=O)([O-])OP(=O)([O-])OC[C@H]3O[C@@H](N4C=NC5=C4N=CN=C5N)[C@H](O)[C@@H]3O)[C@@H](O)[C@H]2O)=C1

The same reaction in each source database:
- KEGG: 2'-Deoxymugineic acid + NAD+ <=> 3''-Deamino-3''-oxonicotianamine + NADH + H+
- Rhea: 2'-deoxymugineate + NAD(+) = 3''-deamino-3''-oxonicotianamine + NADH + H(+)
- ModelSEED: NAD + 2'-Deoxymugineic acid = NADH + H+ + 3''-Deamino-3''-oxonicotianamine

Names: 2'-deoxymugineic acid:NAD+ 3''-oxidoreductase; 2'-deoxymugineic acid:NAD(P)+ 3''-oxidoreductase; 3''-deamino-3''-oxonicotianamine reductase; R07141
EC numbers: 1.1.1.285 (3''-deamino-3''-oxonicotianamine reductase)
Source identifiers: KEGG R07141, Rhea 16141, ModelSEED rxn04939
MetaNetX MNXR110841
